Relations of Homo sapiens LINC02162 in Comparative Toxicogenomics Database, through Pathway Commons

LINC02162 is affected by aflatoxin B1 [PMID 30157460].